Data on one enzyme class from the literature (BRENDA) (part 8 of 11)
Reaction: endopeptidase activity. Activates progelatinase A by cleavage of the propeptide at Asn37-/-Leu. Other bonds hydrolysed include Gly35-/-Ile in the propeptide of collagenase 3, and Asn341-/-Phe, Asp441-/-Leu and Gln354-/-Thr in the aggrecan interglobular domain

Variants:
- MMP-14delta279-523, linker and C-terminal hemopexin-like domain deleted, does not undergo rapid autoproteolysis, relatively small differences to wild type; Homo sapiens [Minond 2004]
- MMP14 enzyme knockout in mammary gland epithelial cells; Mus musculus [Feinberg 2016]
- a MT1-MMP-deficient mouse produces only a faint level of active MMP-2. MT1-MMP-null mice have severe defects in skeletal development and angiogenesis and die within several weeks after birth, phenotype, overview; Mus musculus [Sato 2010]
- catalytic domain: TM1 MMPcat, DELTA269-550 and deletion of transmembrane and cytoplasmic domain: DELTA TM MT1 MMP, DELTA501-559; Homo sapiens [Butler 1998]
- catalytic inactive mutant (E/A) of MT1-MMP; Homo sapiens [Takino 2004]
- construction of MMP14 null B6 mice; Mus musculus [Gawden-Bone 2010]
- construction of truncation mutant MT1EADELTATM lacking the pro-peptide and the transmembrane and cytoplasmic domains. Mutant MT1EADELTATM shows different mobility in reducing and non-reducing PAGE compared to the wild-type enzyme, the disulfide bond in the PEX domain is correctly folded, there is no intermolecular disulfide bond formation, and the complex with TIMP-2 is also correctly formed. A PEX-domain-deleted MT1-MMP mutant is no longer able to activate proMMP-2, but retains some proteolytic activity and forms the ternery complex with proMMP-2 and TIMP-2. A MT1-MMP mutant lacking the catalytic domain is catalytically inactive and inhibits the dimerization and complex formation of the enzyme, overview; Homo sapiens [Itoh 2001]
- deletion of the MT1-MMP cytoplasmic tail or deletion of the hemopexin-like domain; Homo sapiens [Pahwa 2019]
- deletions delta Cat or point mutations CHO-1 and CHO-4, which preserve a relative electrophoretic mobility shift following desialylation similar to the wild type protein, moreover mutant CHO-4 is insensitive to sialidase A treatment, CHO-3 and CHO-4 mtuants are unable to effectively catalyze pro-MMP-2 activation; Homo sapiens [Wu 2004]
- enzyme-deficient fibroblasts show impaired invasion of type I collagen matrices, MT1-MMP null fibroblasts fail to penetrate the matrix; Mus musculus [Zhang 2006]
- generation of a mmp14a/b knockout zebrafish model, phenotype, overview; Danio rerio [de Vos 2018]
- generation of mutant Cola1(I)r/r mice, phenotype, overview. The mouse model of age-related dermal fibrosis, where MMP14 activity and TGFbeta bioavailability are chronically elevated, or in mice that ectopically express TGFbeta in the epidermis, cutaneous vessels are resistant to acute vessel leakage. Inhibition of ALK5 further enhances vascular leakage into the interstitium and facilitated increases delivery of high molecular weight compounds into premalignant tissue and tumors. Steady-state leakage of capillaries in back skin is also higher in MMP14 null mice versus age-matched heterozygous and wild-type littermates, overview; Mus musculus [Sounni 2010]
- mutant Sol.MT, fails to activate pMMP-2, mutant MTdeltaC, pMMP-2 activation as compared with wild type, neither cell type-dependent nor extracellular matrix component-dependent; Homo sapiens [Cao 2004]
- mutant defective in catalytic domain, deletion of transmembrane/cytoplasmic domain, deletion of hemopexin domain abolishes enzyme activity, whereas substitution of transmembrane/cytoplasmic membrane with Il-2 receptor does not affect it; Homo sapiens [Endo 2003]
- partial deletion of the catalytic domain deltacd or the cytoplasmic tail delta577 of MT1-MMP, unable to activate exogenous pro-MMP2, no up-regulation of VEGF expression; Homo sapiens [Sounni 2004]
- siRNA-mediated knockout of MMP14 in NIH3T3 cells; Mus musculus [Overland 2015]
- specific amino acid substitutions at the Val524-Ile525 site have no effect on shedding of the 50 kDa species, whereas deletion of the entire stem region deltastem-MT1, which lacks Pro509-Gly535, completely abrogates shedding of the 50 kDa species; Homo sapiens [Toth 2005]
- specific enzyme knockout by MT1-MMP siRNA; Homo sapiens [Majkowska 2017]
- suppression of MMP14 expression in human MCF-7 breast cells blocks MHC class I chain-related molecule A, MICA, shedding, while overexpression of MMP14 enhances it, overview; Homo sapiens [Liu 2010]
- suppression of MMP14 expression in mouse MyC-CaP prostate cancer cells blocks MHC class I chain-related molecule A, MICA, shedding, while overexpression of MMP14 enhances it, overview; Mus musculus [Liu 2010]
- transcription factor EGR1 gene silencing by siRNA blocks collagen-induced MT1-MMP expression and collagen invasion, integrin signaling through a SRC kinase-dependent pathway is necessary for EGR1 induction, overview; Homo sapiens [Barbolina 2007]
- truncation mutant MT1DELTAC with more robust pro-MMP-2 activation and cell surface expression than wild type enzyme, mutant is resistant to increased cell surface expression after concanavalin A treatment; Homo sapiens [Jiang 2001]
- C127S (site-directed mutagenesis, no significant difference in activity is observed for the mutant C127S and the wild-type MT1-MMP); Homo sapiens [Decaneto 2017]
- C574A (inefficient in stimulating cell adhesion, migration and invasion, mutation negatively affects cell adhesion); Homo sapiens [Rozanov 2001]
- C574S (substitution in the cytoplasmic domain, reduction of pro-MMP2 activation, no up-regulation of VEGF expression); Homo sapiens [Sounni 2004]
- E240A (a catalytically inactive MT1-MMP mutant); Homo sapiens [Niiya 2009]
- E240A (catalytically inactive); Homo sapiens, Mus musculus [Toth 2002, Basile 2007]
- E240A (catalytically inactive, inefficient in stimulating cell migration and invasion); Homo sapiens [Rozanov 2001]
- E240A (catalytically inert); Homo sapiens [Rozanov 2005]
- E240A (expressed on transfected cell surface but fails to activate pMMP-2); Homo sapiens [Cao 2004]
- E240A (inactive); Homo sapiens [Langlois 2007, Nguyen 2011]
- E240A (inactive MMP14 mutant); Homo sapiens [Butler 2017]
- E240A (loss of MT1-MMP activity); Homo sapiens [Wu 2004]
- E240A (site-directed mutagenesis, inactive enzyme mutant); Homo sapiens [Cerofolini 2016]
- E240A (substitution in the active site, unable to activate exogenous pro-MMP2, fails to induce VEGF mRNA expression); Homo sapiens [Sounni 2004]
- E240A polypeptide can not be refolded; Homo sapiens [Koo 2002]
- K110A processing of the enzyme is blocked; Homo sapiens [Koo 2002]
- K44A (dominant negative dynamin mutation controlled by a separate cytomegalovirus promoter MT1/K44A, leading to increased substrate digestion that is contributed by enhanced cell migration resulting from the accumulation of MT1-MMP ant the plasma membrane); Homo sapiens [Cao 2004]
- K581R (ubiquitination-deficient mutant); Homo sapiens [Eisenach 2012]
- L571A/L572A (mutation leads to reduced internalization of enzyme); Homo sapiens [Uekita 2001]
- L571A/L572A/L578A/L579A (mutation leads to reduced internalization of enzyme); Homo sapiens [Uekita 2001]
- L571A/L572A/Y573A (mutation leads to reduced internalization of enzyme, no effect on cell motility); Homo sapiens [Uekita 2001]
- L578A/L579A (mutation leads to reduced internalization of enzyme); Homo sapiens [Uekita 2001]
- MT1F-DELTACat (catalytic domain-deletion mutant); Homo sapiens [Itoh 2006b]
- R108A processing of the enzyme is blocked; Homo sapiens [Koo 2002]
- R111A processing of the enzyme is blocked; Homo sapiens [Koo 2002]
- R111H (site-directed mutagenesis, MMP14 R111H enzyme is processed normally in human MRC-5V1 cells and is trafficked to the cell surface, the mutation partially impairs the catalytic activity of MMP14, thus MMP14 R111H retains partial gelatinolytic and pro-MMP2 hydrolyzing activity. The mutant demonstrates significantly reduced migratory behavior when compared with wild-type MMP14); Homo sapiens [de Vos 2018]
- R89A (can activate matrix metalloproteinase 2); Homo sapiens [Rozanov 2001]
- R92C (site-directed mutagenesis, the mutation impairs cell surface localization. The mutant demonstrates significantly reduced migratory behavior when compared with wild-type MMP14); Homo sapiens [de Vos 2018]
- S466P (naturally occuring mutation causing the Cartoon phenotype, Cartoon mice harbor the single point mutation in the MT1-MMP hemopexin domain, a 200-amino acid segment that is thought to play a critical role in regulating MT1-MMP collagenolytic activity); Mus musculus [Sakr 2018]
- S466P (site-directed mutagenesis); Homo sapiens [Cerofolini 2016]
- S466P (site-directed mutagenesis, the mutation impairs cell surface localization); Homo sapiens [de Vos 2018]
- S577A (internalization of enzyme is not affected, enhanced cell motility); Homo sapiens [Uekita 2001]
- S577A (substitution in the cytoplasmic domain, pro-MMP2-activating capacity not affected, similar VEGF upregulation); Homo sapiens [Sounni 2004]
- T17R (site-directed mutagenesis, the mutation impairs cell surface localization, MMP14 T17R distributed throughout the cytoplasm. The mutant demonstrates significantly reduced migratory behavior when compared with wild-type MMP14); Homo sapiens [de Vos 2018]
- T567A (substitution in the cytoplasmic domain, pro-MMP2-activating capacity not affected, similar VEGF upregulation); Homo sapiens [Sounni 2004]
- V582A (internalization of enzyme is not affected); Homo sapiens [Uekita 2001]
- Y112F normal enzyme processing; Homo sapiens [Koo 2002]
- Y573A (mutation leads to reduced internalization of enzyme); Homo sapiens [Uekita 2001]
- Y573A (the mutant displays significant reduction of ubiquitination); Homo sapiens [Eisenach 2012]
- Y573A/L571A/L572A/L578A/L579A (mutation leads to reduced internalization of enzyme); Homo sapiens [Uekita 2001]

Subunits:
- MT1-MMP domain structure, overview; Homo sapiens [Pahwa 2019]
- dimer formation is specific to the PEX domain of MT1-MMP, the PEX domain of MT4-MMP does not substitute for it; Homo sapiens [Itoh 2001]
- enzyme MT1-MMP possesses a multidomain structure, encompassing a signal peptide, propeptide, catalytic (CAT) domain, hinge region (linker 1), hemopexin-like (HPX) domain, stalk region (linker 2), transmembrane domain (TM), and cytoplasmic tail (CT); Homo sapiens [Cerofolini 2016]
- membrane type-I MMP, like the other five membrane type MMPs, differs from other MMPs in that it has a transmembrane domain that localizes the enzyme to the plasma membrane in addition to the three basic domains that characterize all other MMPs; Homo sapiens, Rattus norvegicus [Chiu 2009]
- x * 21000, catalytic domain, SDS-PAGE; Homo sapiens [Ogata 2014]
- x * 54000, SDS-PAGE; Homo sapiens [Yang 2013, Sathyamoorthy 2015]
- x * 55000, SDS-PAGE; Homo sapiens [Woskowicz 2013]
- x * 56000, SDS-PAGE; Homo sapiens [Guo 2012, Birukawa 2014]
- x * 58000, SDS-PAGE; Homo sapiens [Tassone 2015]
- x * 65000, pro-MT1-MMP, SDS-PAGE, x * 57000, mature sMT1-MMP, SDS-PAGE; Homo sapiens [Pahwa 2019]
- x * 66000, SDS-PAGE; Homo sapiens [Shields 2011]
- x * 70000, SDS-PAGE; Mus musculus, Homo sapiens [Koshikawa 2010]
- x * 72000, mono-ubiquitinated full-length enzyme, SDS-PAGE; Homo sapiens [Eisenach 2012]
- dimer (1 * 50000, mutant MT1EADELTATM, SDS-PAGE); Homo sapiens [Itoh 2001]
- homodimer (homodimerization of MT1-MMP through its hemopexin domain is essential for cleaving type I collagen fibers at the cell surface); Homo sapiens [Itoh 2006b]
- monomer (1 * 50000, mutant MT1EADELTATM, SDS-PAGE); Homo sapiens [Itoh 2001]
- multimer; Homo sapiens [Rozanov 2001]
- multimer (homophilic oligomer formed through the homopexin-like domain); Homo sapiens [Seiki 2003]
- multimer (non-denaturating conditions, enzyme exists as a dimer or mulitmer); Homo sapiens [Rozanov 2001]
- oligomer (1 * 50000, mutant MT1EADELTATM, SDS-PAGE); Homo sapiens [Itoh 2001]

Molecular weight:
- 130000 Da (dimeric mutant MT1EADELTATM, native PAGE); Homo sapiens [Itoh 2001]
- 18000 Da (immunoblot analysis of untreated cells, soluble MT1-MMP species, product of autocatalytic processing); Homo sapiens [Toth 2005]
- 21000 Da (x * 21000, catalytic domain, SDS-PAGE); Homo sapiens [Ogata 2014]
- 22000 catalytic and hinge domain; Homo sapiens [Koo 2002]
- 27000 Da (immunoblot analysis of cells regardless of TAPI-1 treatment, contains haemopexin-like domain, formed by autocatalytic processing of the 57 kDa active form); Homo sapiens [Toth 2005]
- 32000 Da (immunoblot analysis of untreated cells); Homo sapiens [Toth 2005]
- 39000 Da (Western blot analysis, stable, catalytically inactive ectodomain form); Homo sapiens [Rozanov 2005]
- 42000 Da (Western blot analysis, stable, catalytically inactive ectodomain form); Homo sapiens [Rozanov 2005]
- 43000 Da (autolysis product, Western blot analysis); Homo sapiens [Munshi 2004]
- 475000 Da (truncated form, SDS-PAGE); Homo sapiens [Roderfeld 2000]
- 50000 Da (active MT1-MMP species, SDS-PAGE); Homo sapiens [Wu 2004]
- 50000 Da (immunoblot analysis of untreated cells, shed ectodomain); Homo sapiens [Toth 2005]
- 50000 Da (monomeric mutant MT1EADELTATM, native PAGE); Homo sapiens [Itoh 2001]
- 50000-64000 Da (truncated forms, SDS-PAGE); Homo sapiens [Pei 1996]
- 53000 Da (immunoblot analysis, species of MT1-MMP isolated from a non-detergent extract of human breast carcinoma tissue, lack of the cytosolic tail); Homo sapiens [Toth 2005]
- 53000 Da (soluble form, SDS-PAGE); Homo sapiens [Galvez 2001]
- 54000 Da (x * 54000, SDS-PAGE); Homo sapiens [Yang 2013, Sathyamoorthy 2015]
- 55000 Da (active enzyme, Western blot analysis); Homo sapiens [Munshi 2004]
- 55000 Da (x * 55000, SDS-PAGE); Homo sapiens [Woskowicz 2013]
- 56000 Da (x * 56000, SDS-PAGE); Homo sapiens [Guo 2012, Birukawa 2014]
- 57000 Da (SDS-PAGE); Mus musculus, Rattus norvegicus, Macaca fascicularis [Devy 2009]
- 57000 Da (SDS-PAGE, processed form of MMP-14); Homo sapiens [Devy 2009]
- 57000 Da (immunoblot analysis of cells treated with TAPI-1, membrane anchored fragment shed in membrane vesicles); Homo sapiens [Toth 2005]
- 570000 Da (active form, SDS-PAGE); Homo sapiens [Toth 2002]
- 58000 Da (x * 58000, SDS-PAGE); Homo sapiens [Tassone 2015]
- 60000 Da; Homo sapiens [Rozanov 2001, Shofuda 2001]
- 60000 Da (SDS-PAGE); Homo sapiens [Rozanov 2001, Lee 2006]
- 60000 Da (Western blot analysis); Homo sapiens [Rozanov 2005]
- 60000 Da (active enzyme, SDS-PAGE); Sus scrofa [Alvarado 2008]
- 60000 Da (immunoprecipitation, presumably fully processed mature form); Homo sapiens [Mazzone 2004]
- 60000 Da (mature enzyme); Homo sapiens [Seiki 2003]
- 60000 Da (processed form, SDS-PAGE); Homo sapiens [Annabi 2001]
- 600000 Da (oligomeric mutant MT1EADELTATM, native PAGE); Homo sapiens [Itoh 2001]
- 62000 Da (active form of DELTA TM MT1 MMP, SDS-PAGE); Homo sapiens [Butler 1998]
- 62000 Da (active form, SDS-PAGE); Homo sapiens [Galvez 2001]
- 63000 Da (SDS-PAGE, proMMP-14); Homo sapiens [Devy 2009]
- 63000 Da (Western blot analysis, proenzyme); Homo sapiens [Rozanov 2005]
- 63000 Da (full length pro-form, SDS-PAGE); Homo sapiens [Annabi 2001]
- 63000 Da (immunoprecipitation, proMT1-MMP); Homo sapiens [Mazzone 2004]
- 63000 Da (inactive form after treatment with concanavalin A or cytochalasin D, SDS-PAGE); Homo sapiens [Annabi 2001]
- 64000 Da (purified protein, SDS-PAGE); Homo sapiens [Wu 2004]
- 65000 Da (immunoprecipitation, post-translationally modified unprocessed form, glycopeptidase F-resistant and also present if treated with inhibitors of N- and O-glycosylation); Homo sapiens [Mazzone 2004]
- 66000 Da (pro-enzyme, SDS-PAGE); Homo sapiens [Wu 2007]
- 66000 Da (x * 66000, SDS-PAGE); Homo sapiens [Shields 2011]
- 70000 Da (x * 70000, SDS-PAGE); Mus musculus, Homo sapiens [Koshikawa 2010]
- 72000 Da (x * 72000, mono-ubiquitinated full-length enzyme, SDS-PAGE); Homo sapiens [Eisenach 2012]
- 90000 Da (MT1-GFP fusion protein, Western blot analysis); Homo sapiens [Cao 2004]

pH optimum:
- 7-7.4 (assay at); Homo sapiens [Decaneto 2015]
- 7.4 (assay at); Homo sapiens [Decaneto 2017]
- 7.5 (assay at); Homo sapiens [Park 2008, Cuffaro 2019, Cerofolini 2016]

Enzyme: EC 3.4.24.80: membrane-type matrix metalloproteinase-1.

References:
[Annabi 2001] Annabi, B.; Lachambre, M.P.; Bousquet-Gagnon, N.; Page, M.; Gingras, D.; Beliveau, R. Localization of membrane-type 1 matrix metalloproteinase in caveolae membrane domains (2001), Biochem. J., 353, 547-553.
[Butler 1998] Butler, G.; Butler, M.J.; Atkinson, S.J.; Will, H.; Tamura, T.; van Westrum Steven, S.; Crabbe, T.; Clements, J.; d'Ortho, M.P.; Murphy, G. The TIMP2 membrane type 1 metalloproteinase "receptor" regulates the concentration and efficient activation of progelatinase A. A kinetic study (1998), J. Biol. Chem., 273, 871-880.
[Endo 2003] Endo, K.; Takino, T.; Miyamori, H.; Kinsen, H.; Yoshizaki, T.; Furukawa, M.; Sato, H. Cleavage of syndecan-1 by membrane-type matrix metalloproteinase-1 stimulates cell migration (2003), J. Biol. Chem., 278, 40764-40770.
[Galvez 2001] Galvez, B.G.; Matias-Roman, S.; Albar, J.P.; Sanchez-Madrid, F.; Arroyo, A.G. Membrane type 1-matrix metalloproteinase is activated during migration of human endothelial cells and modulates endothelial motility and matrix remodeling (2001), J. Biol. Chem., 276, 37491-37500.
[Jiang 2001] Jiang, A.; Lehti, K.; Wang, X.; Weiss, S.J.; Keski-Oja, J.; Pei, D. Regulation of membrane-type matrix metalloproteinase 1 activity by dynamin-mediated endocytosis (2001), Proc. Natl. Acad. Sci. USA, 98, 13693-13698.
[Koo 2002] Koo, H.M.; Kim, J.H.; Hwang, I.K.; Lee, S.J.; Kim, T.H.; Rhee, K.H.; Lee, S.T. Refolding of the catalytic and hinge domains of human MT1-MMP expressed in Escherichia coli and its characterization (2002), Mol. Cell, 13, 118-124.
[Pei 1996] Pei, D.; Weiss, S.J. Transmembrane-deletion mutants of the membrane-type matrix metalloproteinase-1 process progelatinase A and express intrinsic matrix-degrading activity (1996), J. Biol. Chem., 271, 9135-9140.
[Roderfeld 2000] Roderfeld, M.; Buttner, F.H.; Bartnik, E.; Tschesche, H. Expression of human membrane type 1 matrix metalloproteinase in Pichia pastoris (2000), Protein Expr. Purif., 19, 369-374.
[Rozanov 2001] Rozanov, D.V.; Deryugina, E.I.; Ratnikov, B.I.; Monosov, E.Z.; Marchenko, G.N.; Quigley, J.P.; Strongin, A.Y. Mutation analysis of membrane type-1 matrix metalloproteinase (MT1-MMP). The role of the cytoplasmic tail Cys574, the active site Glu240, and furin cleavage motifs in oligomerization, processing, and self-proteolysis of MT1-MMP expressed in breast carcinoma cells (2001), J. Biol. Chem., 276, 25705-25714.
[Seiki 2003] Seiki, M. Membrane-type 1 matrix metalloproteinase: a key enzyme for tumor invasion (2003), Cancer Lett., 194, 1-11.
[Shofuda 2001] Shofuda, K.I.; Hasenstab, D.; Kenagy, R.D.; Shofuda, T.; Li, Z.Y.; Lieber, A.; Clowes, A.W. Membrane-type matrix metalloproteinase-1 and -3 activity in primate smooth muscle cells (2001), FASEB J., 15, 2010-2012.
[Toth 2002] Toth, M.; Hernandez-Barrantes, S.; Osenkowski, P.; Bernardo, M.M.; Gervasi, D.C.; Shimura, Y.; Meroueh, O.; Kotra, L.P.; Galvez, B.G.; Arroyo, A.G.; Mobashery, S.; Fridman, R. Complex pattern of membrane type 1 matrix metalloproteinase shedding: regulation by autocatalytic cell surface inactivation of active enzyme (2002), J. Biol. Chem., 277, 26340-26350.
[Uekita 2001] Uekita, T.; Itoh, Y.; Yana, I.; Ohno, H.; Seiki, M. Cytoplasmic tail-dependent internalization of membrane-type 1 matrix metalloproteinase is important for its invasion-promoting activity (2001), J. Cell Biol., 155, 1345-1356.
[Toth 2005] Toth, M.; Osenkowski, P.; Hesek, D.; Brown, S.; Meroueh, S.; Sakr, W.; Mobashery, S.; Fridman, R. Cleavage at the stem region releases an active ectodomain of the membrane type 1 matrix metalloproteinase (2005), Biochem. J., 387, 497-506.
[Minond 2004] Minond, D.; Lauer-Fields, J.L.; Nagase, H.; Fields, G.B. Matrix metalloproteinase triple-helical peptidase activities are differentially regulated by substrate stability (2004), Biochemistry, 43, 11474-11481.
[Takino 2004] Takino, T.; Miyamori, H.; Watanabe, Y.; Yoshioka, K.; Seiki, M.; Sato, H. Membrane type 1 matrix metalloproteinase regulates collagen-dependent mitogen-activated protein/extracellular signal-related kinase activation and cell migration (2004), Cancer Res., 64, 1044-1049.
[Rozanov 2005] Rozanov, D.V.; Golubkov, V.S.; Strongin, A.Y. Membrane type-1 matrix metalloproteinase (MT1-MMP) protects malignant cells from tumoricidal activity of re-engineered anthrax lethal toxin (2005), Int. J. Biochem. Cell Biol., 37, 142-154.
[Sounni 2004] Sounni, N.E.; Roghi, C.; Chabottaux, V.; Janssen, M.; Munaut, C.; Maquoi, E.; Galvez, B.G.; Gilles, C.; Frankenne, F.; Murphy, G.; Foidart, J.M.; Noel, A. Up-regulation of vascular endothelial growth factor-A by active membrane-type 1 matrix metalloproteinase through activation of Src-tyrosine kinases (2004), J. Biol. Chem., 279, 13564-13574.
[Cao 2004] Cao, J.; Kozarekar, P.; Pavlaki, M.; Chiarelli, C.; Bahou, W.F.; Zucker, S. Distinct roles for the catalytic and hemopexin domains of membrane type 1-matrix metalloproteinase in substrate degradation and cell migration (2004), J. Biol. Chem., 279, 14129-14139.
[Munshi 2004] Munshi, H.G.; Wu, Y.I.; Mukhopadhyay, S.; Ottaviano, A.J.; Sassano, A.; Koblinski, J.E.; Platanias, L.C.; Stack, M.S. Differential regulation of membrane type 1-matrix metalloproteinase activity by ERK 1/2- and p38 MAPK-modulated tissue inhibitor of metalloproteinases 2 expression controls transforming growth factor-beta1-induced pericellular collagenolysis (2004), J. Biol. Chem., 279, 39042-39050.
[Wu 2004] Wu, Y.I.; Munshi, H.G.; Sen, R.; Snipas, S.J.; Salvesen, G.S.; Fridman, R.; Stack, M.S. Glycosylation broadens the substrate profile of membrane type 1 matrix metalloproteinase (2004), J. Biol. Chem., 279, 8278-8289.
[Mazzone 2004] Mazzone, M.; Baldassarre, M.; Beznoussenko, G.; Giacchetti, G.; Cao, J.; Zucker, S.; Luini, A.; Buccione, R. Intracellular processing and activation of membrane type 1 matrix metalloprotease depends on its partitioning into lipid domains (2004), J. Cell Sci., 117, 6275-6287.
[Wu 2007] Wu, Y.I.; Munshi, H.G.; Snipas, S.J.; Salvesen, G.S.; Fridman, R.; Stack, M.S. Activation-coupled membrane-type 1 matrix metalloproteinase membrane trafficking (2007), Biochem. J., 407, 171-177.
[Alvarado 2008] Alvarado, J.; del Castillo, J.R.; Thomas, L.E. Modulation of membrane type 1 matrix metalloproteinase by LPS and gamma interferon bound to extracellular matrix in intestinal crypt cells (2008), Cytokine, 41, 155-161.
[Basile 2007] Basile, J.R.; Holmbeck, K.; Bugge, T.H.; Gutkind, J.S. MT1-MMP controls tumor-induced angiogenesis through the release of semaphorin 4D (2007), J. Biol. Chem., 282, 6899-6905.
[Lee 2006] Lee, H.; Overall, C.M.; McCulloch, C.A.; Sodek, J. A critical role for the membrane-type 1 matrix metalloproteinase in collagen phagocytosis (2006), Mol. Biol. Cell, 17, 4812-4826.
[Itoh 2006b] Itoh, Y.; Ito, N.; Nagase, H.; Evans, R.D.; Bird, S.A.; Seiki, M. Cell surface collagenolysis requires homodimerization of the membrane-bound collagenase MT1-MMP (2006), Mol. Biol. Cell, 17, 5390-5399.
[Langlois 2007] Langlois, S.; Nyalendo, C.; Di Tomasso, G.; Labrecque, L.; Roghi, C.; Murphy, G.; Gingras, D.; Beliveau, R. Membrane-type 1 matrix metalloproteinase stimulates cell migration through epidermal growth factor receptor transactivation (2007), Mol. Cancer Res., 5, 569-583.
[Zhang 2006] Zhang, W.; Matrisian, L.M.; Holmbeck, K.; Vick, C.C.; Rosenthal, E.L. Fibroblast-derived MT1-MMP promotes tumor progression in vitro and in vivo (2006), BMC Cancer, 6, 52.
[Barbolina 2007] Barbolina, M.V.; Adley, B.P.; Ariztia, E.V.; Liu, Y.; Stack, M.S. Microenvironmental regulation of membrane type 1 matrix metalloproteinase activity in ovarian carcinoma cells via collagen-induced EGR1 expression (2007), J. Biol. Chem., 282, 4924-4931.
[Devy 2009] Devy, L.; Huang, L.; Naa, L.; Yanamandra, N.; Pieters, H.; Frans, N.; Chang, E.; Tao, Q.; Vanhove, M.; Lejeune, A.; van Gool, R.; Sexton, D.J.; Kuang, G.; Rank, D.; Hogan, S.; Pazmany, C.; Ma, Y.L.; Schoonbroodt, S.; Nixon, A.E.; Ladner, R.C.; Hoet, R.; Henderikx, P.; Tenhoor, C.; Rabbani, S.A.; Valentino, M. Selective inhibition of matrix metalloproteinase-14 blocks tumor growth, invasion, and angiogenesis (2009), Cancer Res., 69, 1517-1526.
[Park 2008] Park, J.H.; Park, S.M.; Park, S.H.; Cho, K.H.; Lee, S.T. Cleavage and functional loss of human apolipoprotein E by digestion of matrix metalloproteinase-14 (2008), Proteomics, 8, 2926-2935.
[Sato 2010] Sato, H.; Takino, T. Coordinate action of membrane-type matrix metalloproteinase -1 (MT1-MMP) and MMP-2 enhances pericellular proteolysis and invasion (2010), Cancer Sci., 101, 843-847.
[Sounni 2010] Sounni, N.E.; Dehne, K.; van Kempen, L.; Egeblad, M.; Affara, N.I.; Cuevas, I.; Wiesen, J.; Junankar, S.; Korets, L.; Lee, J.; Shen, J.; Morrison, C.J.; Overall, C.M.; Krane, S.M.; Werb, Z.; Boudreau, N.; Coussens, L.M. Stromal regulation of vessel stability by MMP14 and TGFbeta (2010), Dis. Model. Mech., 3, 317-332.
[Niiya 2009] Niiya, D.; Egawa, N.; Sakamoto, T.; Kikkawa, Y.; Shinkawa, T.; Isobe, T.; Koshikawa, N.; Seiki, M. Identification and characterization of Lutheran blood group glycoprotein as a new substrate of membrane-type 1 matrix metalloproteinase 1 (MT1-MMP): a systemic whole cell analysis of MT1-MMP-associating proteins in A431 cells (2009), J. Biol. Chem., 284, 27360-27369.
[Gawden-Bone 2010] Gawden-Bone, C.; Zhou, Z.; King, E.; Prescott, A.; Watts, C.; Lucocq, J. Dendritic cell podosomes are protrusive and invade the extracellular matrix using metalloproteinase MMP-14 (2010), J. Cell Sci., 123, 1427-1437.
[Liu 2010] Liu, G.; Atteridge, C.L.; Wang, X.; Lundgren, A.D.; Wu, J.D. The membrane type matrix metalloproteinase MMP14 mediates constitutive shedding of MHC class I chain-related molecule A independent of A disintegrin and metalloproteinases (2010), J. Immunol., 184, 3346-3350.
[Chiu 2009] Chiu, H.C.; Lu, Y.T.; Chin, Y.T.; Tu, H.P.; Chiang, C.Y.; Gau, C.H.; Nieh, S.; Fu, E. Cyclosporine A inhibits the expression of membrane type-I matrix metalloproteinase in gingiva (2009), J. Periodontal Res., 44, 338-347.
[Itoh 2001] Itoh, Y.; Takamura, A.; Ito, N.; Maru, Y.; Sato, H.; Suenaga, N.; Aoki, T.; Seiki, M. Homophilic complex formation of MT1-MMP facilitates proMMP-2 activation on the cell surface and promotes tumor cell invasion (2001), EMBO J., 20, 4782-4793.
[Koshikawa 2010] Koshikawa, N.; Mizushima, H.; Minegishi, T.; Iwamoto, R.; Mekada, E.; Seiki, M. Membrane type 1-matrix metalloproteinase cleaves off the NH2-terminal portion of heparin-binding epidermal growth factor and converts it into a heparin-independent growth factor (2010), Cancer Res., 70, 6093-6103.
[Shields 2011] Shields, M.A.; Dangi-Garimella, S.; Krantz, S.B.; Bentrem, D.J.; Munshi, H.G. Pancreatic cancer cells respond to type I collagen by inducing Snail expression to promote membrane type 1 matrix metalloproteinase-dependent collagen invasion (2011), J. Biol. Chem., 286, 10495-10504.
[Eisenach 2012] Eisenach, P.A.; Correa de Sampaio, P.; Murphy, G.; Roghi, C. Membrane-type 1 matrix metalloproteinase (MT1-MMP) ubiquitination at K581 increases cellular invasion through type-I collagen (2012), J. Biol. Chem., 287, 11533-11545.
[Nguyen 2011] Nguyen, H.L.; Zucker, S.; Zarrabi, K.; Kadam, P.; Schmidt, C.; Cao, J. Oxidative stress and prostate cancer progression are elicited by membrane-type 1 matrix metalloproteinase (2011), Mol. Cancer Res., 9, 1305-1318.
[Ogata 2014] Ogata, H.; Decaneto, E.; Grossman, M.; Havenith, M.; Sagi, I.; Lubitz, W.; Knipp, M. Crystallization and preliminary X-ray crystallographic analysis of the catalytic domain of membrane type 1 matrix metalloproteinase (2014), Acta Crystallogr. Sect. F, 70, 232-235.
[Yang 2013] Yang, C.; Zhu, L.; Xu, X.; Ning, T.; Ye, J.; Liu, L. Membrane type 1 matrix metalloproteinase induces an epithelial to mesenchymal transition and cancer stem cell-like properties in SCC9 cells (2013), BMC Cancer, 13, 171.
[Guo 2012] Guo, L.; Takino, T.; Endo, Y.; Domoto, T.; Sato, H. Shedding of kidney injury molecule-1 by membrane-type 1 matrix metalloproteinase (2012), J. Biochem., 152, 425-432.
[Woskowicz 2013] Woskowicz, A.M.; Weaver, S.A.; Shitomi, Y.; Ito, N.; Itoh, Y. MT-LOOP-dependent localization of membrane type I matrix metalloproteinase (MT1-MMP) to the cell adhesion complexes promotes cancer cell invasion (2013), J. Biol. Chem., 288, 35126-35137.
[Birukawa 2014] Birukawa, N.; Murase, K.; Sato, Y.; Kosaka, A.; Yoneda, A.; Nishita, H.; Fujita, R.; Nishimura, M.; Ninomiya, T.; Kajiwara, K.; Miyazaki, M.; Nakashima, Y.; Ota, S.; Murakami, Y.; Tanaka, Y.; Minomi, K.; Tamura, Y.; Niitsu, Y. Activated hepatic stellate cells are dependent on self-collagen, cleaved by membrane type 1 matrix metalloproteinase for their growth (2014), J. Biol. Chem., 289, 20209-20221.
[Tassone 2015] Tassone, E.; Valacca, C.; Mignatti, P. Membrane-type 1 matrix metalloproteinase downregulates fibroblast growth factor-2 binding to the cell surface and intracellular signaling (2015), J. Cell. Physiol., 230, 366-377.
[Sathyamoorthy 2015] Sathyamoorthy, T.; Tezera, L.B.; Walker, N.F.; Brilha, S.; Saraiva, L.; Mauri, F.A.; Wilkinson, R.J.; Friedland, J.S.; Elkington, P.T. Membrane type 1 matrix metalloproteinase regulates monocyte migration and collagen destruction in tuberculosis (2015), J. Immunol., 195, 882-889.
[Cuffaro 2019] Cuffaro, D.; Nuti, E.; Gifford, V.; Ito, N.; Camodeca, C.; Tuccinardi, T.; Nencetti, S.; Orlandini, E.; Itoh, Y.; Rossello, A. Design, synthesis and biological evaluation of bifunctional inhibitors of membrane type 1 matrix metalloproteinase (MT1-MMP) (2019), Bioorg. Med. Chem., 27, 196-207 .
[Decaneto 2015] Decaneto, E.; Suladze, S.; Rosin, C.; Havenith, M.; Lubitz, W.; Winter, R. Pressure and temperature effects on the activity and structure of the catalytic domain of human MT1-MMP (2015), Biophys. J., 109, 2371-2381 .
[Pahwa 2019] Pahwa, S.; Bhowmick, M.; Amar, S.; Cao, J.; Strongin, A.Y.; Fridman, R.; Weiss, S.J.; Fields, G.B. Characterization and regulation of MT1-MMP cell surface-associated activity (2019), Chem. Biol. Drug Des., 93, 1251-1264 .
[Feinberg 2016] Feinberg, T.Y.; Rowe, R.G.; Saunders, T.L.; Weiss, S.J. Functional roles of MMP14 and MMP15 in early postnatal mammary gland development (2016), Development, 143, 3956-3968 .
[de Vos 2018] de Vos, I.J.; Tao, E.Y.; Ming Ong, S.L.; Goggi, J.L.; Scerri, T.; Wilson, G.R.; Low, C.G.M.; Wong, A.S.W.; Grussu, D.; Stegmann, A.P.A.; van Geel, M.; Janssen, R.; Amor, D.J.; Bahlo, M.; Dunn, N.R.; Carney, T.J.; Lockhart, P.J.; Coull, B.J.; van Steensel, M.A.M. Functional analysis of a hypomorphic allele shows that MMP14 catalytic activity is the prime determinant of the Winchester syndrome phenotype (2018), Hum. Mol. Genet., 27, 2775-2788 .
[Overland 2015] Overland, A.C.; Insel, P.A. Heterotrimeric G proteins directly regulate MMP14/membrane type-1 matrix metalloprotease. A novel mechanism for GPCR-EGFR transactivation (2015), J. Biol. Chem., 290, 9941-9947 .
[Majkowska 2017] Majkowska, I.; Shitomi, Y.; Ito, N.; Gray, N.S.; Itoh, Y. Discoidin domain receptor 2 mediates collagen-induced activation of membrane-type 1 matrix metalloproteinase in human fibroblasts (2017), J. Biol. Chem., 292, 6633-6643 .
[Sakr 2018] Sakr, M.; Li, X.-Y.; Sabeh, F.; Feinberg, T.Y.; Tesmer, J.J.G.; Tang, Y.; Weiss, S.J. Tracking the Cartoon mouse phenotype hemopexin domain-dependent regulation of MT1-MMP pericellular collagenolytic activity (2018), J. Biol. Chem., 293, 8113-8127 .
[Butler 2017] Butler, G.S.; Connor, A.R.; Sounni, N. E.; Eckhard, U.; Morrison, C.J.; Noel, A.; Overall, C.M. Degradomic and yeast 2-hybrid inactive catalytic domain substrate trapping identifies new membrane-type 1 matrix metalloproteinase (MMP14) substrates CCN3 (Nov) and CCN5 (WISP2) (2017), Matrix Biol., 59, 23-38 .
[Decaneto 2017] Decaneto, E.; Vasilevskaya, T.; Kutin, Y.; Ogata, H.; Grossman, M.; Sagi, I.; Havenith, M.; Lubitz, W.; Thiel, W.; Cox, N. Solvent water interactions within the active site of the membrane type I matrix metalloproteinase (2017), Phys. Chem. Chem. Phys., 19, 30316-30331 .
[Cerofolini 2016] Cerofolini, L.; Amar, S.; Lauer, J.L.; Martelli, T.; Fragai, M.; Luchinat, C.; Fields, G.B. Bilayer membrane modulation of membrane type 1 matrix metalloproteinase (MT1-MMP) structure and proteolytic activity (2016), Sci. Rep., 6, 29511 .